baxa (ZFIN:ZDB-GENE-000511-6)
Organism: Danio rerio
Type: Gene Ontology causal activity model

Annotated activities:
- baxa acts causally upstream of or within response to cadmium ion [expression pattern: PMID 16799861]
- baxa acts causally upstream of or within positive regulation of apoptotic process [direct assay: PMID 16888646]
- baxa acts causally upstream of or within response to methylmercury [direct assay: PMID 15984772]
- baxa acts causally upstream of or within positive regulation of endopeptidase activity [genetic interaction, mutant phenotype: PMID 16888646]